Organism: Homo sapiens
Source: DisGeNet, disease

Members (10):
1. CCK, CHRNA7, FKBP5, MAGI2, NGF, NMNAT1, NOS1, RAI1, SELP, UBE4B

Category: Neurobehavioral Manifestations